# PR:000003199

Organism: Mus musculus
Source: iPTMnet
Note: the organism is that of the substrates

Substrates (phosphorylation sites) (1):
- Stx3 (syntaxin 3): T14 (PRO); PMID 24680688
